arginine and proline metabolism|cysteine and methionine metabolism|glutathione metabolism in Clostridium acetobutylicum ATCC 824
Subsystem of OptFlux repository model iCAC490, a genome-scale metabolic model of Clostridium acetobutylicum ATCC 824. It holds 1 reaction and 1 gene.

- Putrescine + S-Adenosylmethioninamine <-> 1.03 H+ + 5'-Methylthioadenosine + Spermidine in the cytoplasm. S-adenosylmethioninamine:putrescine 3-aminopropyltransferase (EC 2.5.1.16), encoded by CAC2602.